Source: MetaCyc pathway diagram

Processes:
1. H+ + 6 (S)-methylmalonyl-CoA + malonyl-CoA + 5 NADPH => 5 NADP+ + 7 CO2 + 2 H2O + narbonolide + 7 coenzyme A
   catalysed by: narbonolide/10-deoxymethynolide polyketide synthase complex (narbonolide/10-deoxymethynolide synthase PikAII, narbonolide/10-deoxymethynolide synthase PikAIII, narbonolide/10-deoxymethynolide synthase PikAI, narbonolide/10-deoxymethynolide synthase PikAIV); editing thioesterase
2. narbonolide + dTDP-D-desosamine => dTDP + narbomycin + H+
   catalysed by: narbonolide/10-deoxymethynolide desosaminyltransferase complex (DesVIII auxiliary protein, 10-deoxymethynolide desosaminyltransferase)
3. H+ + O2 + NADPH + narbomycin => NADP+ + H2O + pikromycin
   catalysed by: PicK
4. O2 + H+ + pikromycin + NADPH => NADP+ + H2O + novapikromycin
   catalysed by: PicK
5. narbomycin + H+ + NADPH + O2 => NADP+ + H2O + neopikromycin
   catalysed by: PicK
6. neopikromycin + O2 + H+ + NADPH => novapikromycin + NADP+ + H2O

Pathway name: narbomycin, pikromycin and novapikromycin biosynthesis

Identifier: PWY-7421
